Increase, Cytotoxicity leads to Increase, hepatocellular adenomas and carcinomas
Key event relationship 766, AOP-Wiki
Upstream event: Increase, Cytotoxicity
Downstream event: Increase, hepatocellular adenomas and carcinomas

Part of:
- Inhibition of pyruvate dehydrogenase kinase leading to hepatocellular adenomas and carcinomas (in mouse and rat) (AOP 108)